Pathway figure: Conserved insulin-signaling pathway in the ovary
Paper: Conserved Insulin Signaling in the Regulation of Oocyte Growth, Development, and Maturation. DEBABRATA DAS, et al. Mol Reprod Dev. ;84(6):444-459. PMC5477485, F2
Text mining of the figure suggests these Homo sapiens genes: IGF1R, IRS1, IRS2, IST1, IRS4, PDK1, AKT1, AKT2

Caption: A conserved insulin-signaling pathway in the ovary. Activation of the IR leads to activation of cellular signaling pathways, whose members have orthologs among all metazoans. The most conserved is the PI3K/AKT/FOXO pathway. The RAS/ERK signaling cascade downstream of insulin signaling is not yet documented in flies (blue box). Included with the well-characterized and conserved function of the insulin signaling pathway in mediating glucose homeostasis, metabolism, growth, is its regulation of reproduction, specifically oogenesis (see text for details).
